Automatic matches of the figure's words to Homo sapiens gene names (unchecked): SIRT1, IL18, GABPA, NFE2L2, NLRP3, STS, PYCARD

Caption: The SIRT1-NLRP3 pathway in several inflammation-related diseases. SIRT1-NLRP3 pathway influences the inflammatory response and relates to melatonin, traumatic brain injury, neuroinflammation, depression, atherosclerosis, and liver damage. (Sirt1: Silent information regulator 2 homolog 1; ROS: Reactive oxygen species; NLRP3: NACHT, LRR and PYD domains-containing protein 3; ASC: a protein; IL: Interleukin; TBI: Traumatic brain injury; Nrf2: Nuclear factor erythroid 2-related factor 2)
Paper: Involvement of the SIRT1-NLRP3 pathway in the inflammatory response. Huiyue Chen, et al. Cell Commun Signal. 2023;21:185. PMC10375653, F4
Pathway figure: Involvement of the SIRT1-NLRP3 pathway in the inflammatory response
